A KEGG ortholog group

[Pathways]
Spliceosome (map03040)

[Functional classification]
KEGG Orthology (KO) > Brite Hierarchies > Protein families: genetic information processing > Spliceosome
Spliceosome > Complex A > U2 snRNP components > U2 snRNP specific factors
Spliceosome > Complex B > U2 snRNP components > U2 snRNP specific factors
Spliceosome > Complex C > U2 snRNP components > U2 SnRNP specific factors

The ortholog described above: PHD finger-like domain-containing protein 5A
KEGG ortholog K12834
Symbol: PHF5A

[Genes in model organisms]
Homo sapiens (human): PHF5A
Mus musculus (house mouse): Gm21181, Gm20769, Gm46399, Phf5a
Drosophila melanogaster (fruit fly): Phf5a
Caenorhabditis elegans (nematode): phf-5
Saccharomyces cerevisiae (budding yeast): RDS3
Arabidopsis thaliana (thale cress): AT1G07170, AT2G30000
Rattus norvegicus (rat): Phf5a
Danio rerio (zebrafish): phf5a
Schizosaccharomyces pombe (fission yeast): ini1
Oryza sativa japonica (Japanese rice): 107277487, 4337303, 4338563

[References]
Will CL et al. Characterization of novel SF3b and 17S U2 snRNP proteins, including a human Prp5p homologue and an SF3b DEAD-box protein. EMBO J 21:4978-88 (2002) doi:10.1093/emboj/cdf480
Wang Q and Rymond BC. Rds3p is required for stable U2 snRNP recruitment to the splicing apparatus. Mol Cell Biol 23:7339-49 (2003) doi:10.1128/MCB.23.20.7339-7349.2003
